SynGO synapse annotation of Gria1
GO-CAM causal activity model. Organism: Mus musculus.
Rationale: Fig.3: "Recovery of SC/CA1 LTP inGFPGluR-A-expressing GluR-A-/- mice" Mice defective in the AMPAR subunit GRIA1; GluR1 do not show the phenomenon of hippocampal LTP which is known to be caused by AMPARs moving into the PSD. Reexpression of GFP-Glur1 can rescue this defect.. Experimental description: "We analyzed whether in adult GluR-A-deficient mice, synaptic plasticity can be restored by controlled expression of GluR-A."
Gene products: Gria1

Annotated activities:
1. transmitter-gated monoatomic ion channel activity involved in regulation of postsynaptic membrane potential, enabled by Gria1 [electron microscopy, immunodetection assay, over expression analysis: PMID 11431570]
   occurs in: glutamatergic synapse (part of hippocampal formation) [PMID 11431570]